Reaction: Tetradecanoyl-phosphate (n-C14:1) + sn-glycerol 3-phosphate = 1-(7Z-tetradecenoyl)-sn-glycero-3-phosphate(2-) + phosphate
Not balanced or not checked.
Compounds:
- Tetradecanoyl-phosphate (n-C14:1) (MNXM147614; biggM:ttdceap)
- sn-glycerol 3-phosphate (MNXM66; chebi:57597), C3H7O6P, charge -2, SMILES O=P([O-])([O-])OC[C@H](O)CO
- 1-(7Z-tetradecenoyl)-sn-glycero-3-phosphate(2-) (MNXM91053; chebi:234301), C17H31O7P, charge -2, SMILES CCCCCC/C=C\CCCCCC(=O)OC[C@@H](O)COP(=O)([O-])[O-]
- phosphate (MNXM9; chebi:43474), HO4P, charge -2, SMILES [H]OP(=O)([O-])[O-]

The same reaction in each source database:
- BiGG: 1-tetradec-7-enoyl-sn-glycerol 3-phosphate + H+ + Phosphate = Glycerol 3-phosphate + Tetradecanoyl-phosphate (n-C14:1)

Names: Acyl-phosphate:glycerol-3-phosphate acyltransferase (C14:1)

Source identifiers: BiGG APG3PAT141
MetaNetX MNXR95871
